superpathway of sulfur oxidation (Acidianus ambivalens)

Source: MetaCyc pathway diagram

Processes:
1. a [TusA]-L-cysteine + a [DsrE3A thiosulfate-carrier protein]-L-cysteine-S-thiosulfonate => a [DsrE3A thiosulfate-carrier protein]-L-cysteine + a [TusA]-L-cysteine-S-thiosulfonate
   catalysed by: TusA
2. 3 H2O + A + a [TusA]-L-cysteine-S-thiosulfonate => 3 H+ + A(H2) + a [TusA]-L-cysteine + 2 sulfite
3. 2 thiosulfate + a quinone => a quinol + tetrathionate
   catalysed by: TQO (DoxA, DoxD) (inhibited by Triton X-100 [plasma membrane], sulfite [plasma membrane], dithionite [plasma membrane], metabisulfite [plasma membrane])
4. 2 a [DsrE3A thiosulfate-carrier protein]-L-cysteine + tetrathionate + A => A(H2) + 2 a [DsrE3A thiosulfate-carrier protein]-L-cysteine-S-thiosulfonate
   catalysed by: Mcup_0681
5. A(H2) + APS <=> A + sulfite + 2 H+ + AMP
   catalysed by: APS reductase (AprA, AprB); adenylylsulfate reductase; adenylylsulfate reductase (adenylylsulfate reductase β subunit, adenylylsulfate reductase α subunit); dissimilatory adenylyl-sulfate reductase (AprB, AprA, AprM); adenylylsulfate reductase (adenylylsulfate reductase β subunit, adenylylsulfate reductase α subunit, adenylylsulfate reductase α subunit); adenylylsulfate reductase (AprA, AprB)
6. 2 an oxidized c-type cytochrome + sulfite + H2O => 2 H+ + 2 a reduced c-type cytochrome + sulfate
   catalysed by: sulfite dehydrogenase (sulfite dehydrogenase γ subunit, sulfite dehydrogenase α subunit, sulfite dehydrogenase β subunit) (inhibited by iodoacetate, arsenite, Hg2+, N-ethylmaleimide); sulfite dehydrogenase [plasma membrane]; sulfite dehydrogenase (SorB, SorA) (needs or is activated by heme b, heme d, Mo2+) (inhibited by sulfate); sulfite dehydrogenase; sulfite dehydrogenase (needs or is activated by Mo2+, heme b, heme c) (inhibited by chloride, phosphate, sulfate)
7. 4 S0 + 4 H2O + O2 => 4 H+ + 2 hydrogen sulfide + 2 sulfite
   catalysed by: Sor (inhibited by N-ethylmaleimide, Fe2+, Fe3+, iodoacetate, FAD, p-chloromercuribenzoate)
8. APS + phosphate => H+ + ADP + sulfate
   catalysed by: adenylylsulfate:phosphate adenyltransferase; adenylylsulfate sulfohydrolase / adenylylsulfate:phosophate adenylyltransferase; Apt

Identifier: PWY-5304
